Lipoteichoic acid biosynthesis in Streptococcus suis (strain 98HAH33)

Class: Cell wall biogenesis

Member: D-alanyl carrier protein, gene dltC (SSU98_0640), UniProt A4W0A9
  Location: Cytoplasm
  Function: Carrier protein involved in the D-alanylation of lipoteichoic acid (LTA). The loading of thioester-linked D-alanine onto DltC is catalyzed by D-alanine--D-alanyl carrier protein ligase DltA. The DltC-carried D-alanyl group is further transferred to cell membrane phosphatidylglycerol (PG) by forming an ester bond, probably catalyzed by DltD. D-alanylation of LTA plays an important role in modulating the properties of the cell wall in Gram-positive bacteria, influencing the net charge of the cell wall.
  Evidence for the pathway: by sequence model
